Pathway figure: Roles of protein kinase C (PKC) in DPN
Paper: Crumbling Pathogenesis and Biomarkers for Diabetic Peripheral Neuropathy. Zhao Zhong Chong, et al. Biomedicines. 2025 Feb;13(2). PMC11853266, F2
Text mining of the figure suggests these Homo sapiens genes: ATP1A1, ATP1A2, ATP1A3, ATP1A4, ATP1B1, ATP1B2, ATP1B3, ATP1B4, PLA2G4A, KAT5, PRRT2, PRKCA, PRKCB, PRKCD, PRKCE, PRKCG, PRKCH, PRKCI, PRKCQ, PRKCZ, PRKD3, VEGFA, VEGFB, VEGFC, VEGFD, PGF, TGFB1, TGFB2, TGFB3

Caption: The roles of protein kinase C (PKC) in DPN. Hyperglycemia-induced alternative glucose metabolic pathways lead to diacylglycerol (DAG) accumulation, which then activates PKC. Hyperglycemia-induced inhibition of Na+-K+-ATPase also results PKC activation. Active PKC stimulates cytosolic phospholipase A2 (cPLA2), which breaks down the phospholipids and liberates arachidonic acid (AA), leading to an increased production of PGE2. PGE2 inhibits the activity of Na+-K+-ATPase. The inhibition of Na+-K+-ATPase has been associated with NCS and impaired nerve regeneration. In addition, PKC can induce the phosphorylation of the tight junction protein occludin, promoting vascular endothelial growth factor (VEGF)-induced increase in endothelial permeability, leading to impaired blood flow to the nerves. PKC-mediated transforming growth factor-β (TGF-β) regulates diabetic neuropathy with neuroinflammation and is associated with hyperalgesia and allodynia
